Exosome biogenesis pathways - The schematic illustrates both ESCRT-dependent and ESCRT-independent mechanisms of intraluminal vesicle (ILV) formation within multivesicular bodies (MVBs)
Exosomal bioactive molecules: molecular regulation, functional heterogeneity, and translational implications in disease diagnostics and therapeutics. Victor Uchenna Chigozie, et al. Clin Exp Med. 2026 Feb 27;26(1). PMC12979313, F2

Exosome biogenesis pathways - The schematic illustrates both ESCRT-dependent and ESCRT-independent mechanisms of intraluminal vesicle (ILV) formation within multivesicular bodies (MVBs). The ESCRT pathway (left) proceeds through sequential action of ESCRT-0, -I, -II, and -III complexes, with accessory proteins such as ALIX and TSG101. ESCRT-independent mechanisms (right) include ceramide-mediated budding via nSMase2, tetraspanin-enriched microdomains (CD9, CD63, CD81), and Rab GTPase-mediated regulation. These pathways may function independently or cooperatively, resulting in heterogeneous exosome populations with distinct cargo profiles

Candidate Homo sapiens genes, from OCR of the figure and alias matching: RAB31, CD9, PTMS
Candidate Mus musculus genes, from OCR of the figure and alias matching: Rab31, Cd9, Ptms, sc
